# formate dehydrogenase (NAD+, ferredoxin) subunit B
KEGG ortholog K22339
Symbol: hylB
EC: 1.17.1.11

## Functional classification
KEGG Orthology (KO) > Not Included in Pathway or Brite > Unclassified: metabolism > Enzymes with EC numbers
Enzymes > 1. Oxidoreductases > 1.17  Acting on CH or CH2 groups > 1.17.1  With NAD+ or NADP+ as acceptor > 1.17.1.11  formate dehydrogenase (NAD+, ferredoxin)

## Cross-references
COG: COG1894

## References
Wang S et al. Clostridium acidurici electron-bifurcating formate dehydrogenase. Appl Environ Microbiol 79:6176-9 (2013) doi:10.1128/AEM.02015-13
